Organism: Homo sapiens
Source: Raredon 2019

Ligand -> receptor pairs (+ joins subunits):
1. CALR -> SCARF1
2. LRPAP1 -> LRP1
3. PSAP -> LRP1
4. PTDSS1 -> JMJD6
5. PTDSS1 -> SCARB1

Ligand-side genes: CALR (Calreticulin); LRPAP1 (Alpha-2-macroglobulin receptor-associated protein); PSAP (Prosaposin); PTDSS1 (Phosphatidylserine synthase 1)
Receptor genes: JMJD6 (Bifunctional arginine demethylase and lysyl-hydroxylase JMJD6); LRP1 (Prolow-density lipoprotein receptor-related protein 1); SCARB1 (Scavenger receptor class B member 1); SCARF1 (Scavenger receptor class F member 1)

Signalling family: Intracellular trafficking